Organism: Homo sapiens
Source: UniProt family, family

Members (17):
ARSA, ARSB, ARSD, ARSF, ARSG, ARSH, ARSI, ARSJ, ARSK, ARSL, GALNS, GNS, IDS, SGSH, STS, SULF1, SULF2

Category: Sulfatase